Category: Sulfotransferases, membrane bound
Organism: Homo sapiens
Source: HGNC, mainclass

Members (37):
CHST1, CHST10, CHST11, CHST12, CHST13, CHST14, CHST15, CHST2, CHST3, CHST4, CHST5, CHST6, CHST7, CHST8, CHST9, GAL3ST1, GAL3ST2, GAL3ST3, GAL3ST4, HS2ST1, HS3ST1, HS3ST2, HS3ST3A1, HS3ST3B1, HS3ST4, HS3ST5, HS3ST6, HS6ST1, HS6ST2, HS6ST3, NDST1, NDST2, NDST3, NDST4, TPST1, TPST2, UST